Pathway figure: The (A) Wnt/Beta-catenin, (B) AKT/mTOR, (C) ERK/MAPK signaling networks that are important for oligodendrocyte development and myelination
Paper: Intracellular Signaling Pathway Regulation of Myelination and Remyelination in the CNS. Jenna M. Gaesser, et al. Exp Neurol. ;283(Pt B):501-511. PMC5010983, F1
Possible Homo sapiens genes, matched automatically to the figure's text: APC, IRS1, GSK3B, PTEN, CTNNB1, TSC2, PDK1, MTOR, RICTOR, LRP6, LRP5
Possible Mus musculus genes, matched automatically to the figure's text: Apc, ras, Gsk3b, Pten, Ctnnb1, Tsc2, Pdk1, Mtor, Rictor, Lrp6, Lrp5

Caption: Schematic representation of the (A) Wnt/β-catenin, (B) AKT/mTOR, (C) ERK/MAPK signaling networks that are important for oligodendrocyte development and myelination. Extracellular ligands are shown binding to their respective receptors to activate downstream signaling pathways. A detailed description of these interactions is provided in the text. Arrows indicate positive interactions and bars indicate inhibitory interactions. Black lines denote pathways described in oligodendrocytes, orange lines denote potential points of communication between the three pathways. Orange dotted lines denote interactions described in other cell types that may be conserved in oligodendrocytes. LRP5/6: Low density lipoprotein receptor-related protein 5 and 6, RTK: receptor tyrosine kinase, APC: adenomatous polyposis coli, CK1: casein kinase 1, GSK3β: glycogen synthase kinase 3-beta, CDK5: cyclin dependent kinase 5, mTOR: mechanistic target of rapamycin, mTORC: mechanistic target of rapamycin complex, PI3K: phosphoinositide-3-kinase, IRS-1: insulin receptor substrate 1, PIP2: phosphatidylinositol 4,5-bisphosphate, PIP3: phosphatidylinositol 3,4,5 trisphosphate, PTEN: phosphatase and tensin homolog, PDK1: 3-phosphoinositide-dependent protein kinase-1, TSC, tuberous sclerosis complex, Rheb: ras homolog enriched in brain, MEK: mitogen activated kinase kinase, ERK: extracellular signal related kinase, TCF/Lef: T-cell factor/lymphoid enhancer factor, SREB: sterol regulatory element-binding proteins, TF: transcription factors, HDAC: histone deacetylases
